Organism: Erwinia carotovora subsp. atroseptica SCRI1043
Source: RegPrecise 3
Regulator type: RNA regulatory element
Size: 2 genes in 1 operons
Method: comparative genomics reconstruction; positions are relative to the first gene's start codon

Regulated operons:
- btuB-murI. Element: GATTGTAGGATGAGC... at -368 (score 72.2). Genes: btuB (ECA4238): Outer membrane vitamin B12 receptor BtuB; murI (ECA4237): Glutamate racemase (EC 5.1.1.3).

Regulon: Cobalamin regulon
Biological process: Cobalamin biosynthesis
Effector: Adenosylcobalamin
Regulator family: RF00174
Regulog: Cobalamin - Enterobacteriales
